Data on one enzyme class from the literature (BRENDA) (part 7 of 8)
Reaction: L-tryptophan + tetrahydrobiopterin + O2 = 5-hydroxy-L-tryptophan + 4a-hydroxytetrahydrobiopterin
Storage in Oryctolagus cuniculus: -80°C, N2 atmosphere, dithiothreitol, 2 weeks, 20% loss of activity [Friedman 1972]; N- and C-terminal truncated recombinant enzyme, -70°C, 100 mM ammonium sulfate, ferrous iron, 10% glycerol, 2 mM dithiothreitiol, pH 7.0, indefinitely, no loss of activity [Moran 1998]
Cloning in Oryctolagus cuniculus: expression of wild-type and N- and C-terminal truncated mutant enzyme in Escherichia coli [Moran 1998]; truncated version expressed in Escherichia coli [Pavon 2010]
Purification in Oryctolagus cuniculus: brain enzyme, calcium phosphate gel, dimethyltetrahydropteridine-agarose [Nakata 1981]; partial [Friedman 1972]; hindbrain enzyme, calcium phosphate gel, polyethylene glycol 6000, Sepharose 6B, DEAE-cellulose [Tong 1975]; recombinant N- and C-terminal truncated mutant enzyme [Moran 1998, Moran 1999]
Natural substrates and products in Gallus gallus: L-tryptophan + (6R)-L-erythro-5,6,7,8-tetrahydrobiopterin + O2 -> 5-hydroxy-L-tryptophan + 4a-hydroxytetrahydrobiopterin [Zhang 2006]; L-tryptophan + tetrahydrobiopterin + O2 -> 5-hydroxy-L-tryptophan + 4a-hydroxytetrahydrobiopterin (first and rate-determining step in the biosynthesis of the neurotransmitter serotonin) [Nielsen 2008]
Substrates and products in Gallus gallus: L-tryptophan + tetrahydrobiopterin + O2 -> 5-hydroxy-L-tryptophan + 4a-hydroxytetrahydrobiopterin [Nielsen 2008, Windahl 2008]
Cofactors in Gallus gallus: tetrahydrobiopterin [Windahl 2008]
Metals and ions in Gallus gallus: Fe2+ (the iron coordination is a distorted trigonal bipyramidal coordination with His273, His278, and Glu318 (partially bidentate) and one imidazole as ligands. The tryptophan stacks against Pro269 with a distance of 3.9 A between the iron and the tryptophan Czeta3 atom that is hydroxylated) [Windahl 2008]
Activators (+) in Gallus gallus: DTT [Nielsen 2008]
Inhibitors (-) in Gallus gallus: L-tryptophan (substrate inhibition at concentrations above 0.015 mM) [Nielsen 2008]
Ki in Gallus gallus: 0.164 mM for L-tryptophan (pH 7.0, 15°C, recombinant TPH1) [Nielsen 2008]
KM in Gallus gallus: 0.0077 mM for L-tryptophan (pH 7.0, 15°C, recombinant TPH1) [Nielsen 2008]; 0.039 mM for O2 (pH 7.0, 15°C, recombinant TPH1) [Nielsen 2008]; 0.324 mM for tetrahydrobiopterin (pH 7.0, 15°C, recombinant TPH1) [Nielsen 2008]
kcat in Gallus gallus: 22.8 s-1 for O2 (pH 7.0, 15°C, recombinant TPH1) [Nielsen 2008]; 32 s-1 for L-tryptophan (pH 7.0, 15°C, recombinant TPH1) [Nielsen 2008]; 43 s-1 for tetrahydrobiopterin (pH 7.0, 15°C, recombinant TPH1) [Nielsen 2008]
Specific activity in Gallus gallus: 0.6 µmol/min/mg (purified recombinant TPH1) [Nielsen 2008]
pH optimum in Gallus gallus: 7 (assay at) [Nielsen 2008]
Temperature optimum in Gallus gallus: 15 °C (assay at) [Nielsen 2008]
Crystal structure in Gallus gallus: purified enzyme without 7,8-dihydro-L-biopterin, sitting drop vapour diffusion method, 0.002 ml of 4.2 mg/ml protein in 20 mM Tris/NaOH, 100 mM (NH4)2SO4 pH 8.5, is mixed with 0.002 ml of reservoir solution containing 0.2 M imidazole malate, pH 8.5, 22.5% PEG 10000, and tetrahydrobiopterin in excess, X-ray diffraction structure determination and analysis at 3.0 A reslution [Nielsen 2008]; catalytic domain (DETLA1-100/DELTA415-445) of TPH1 in complex with the tryptophan substrate and an iron-bound imidazole, by vapor diffusion method with sitting drops, at 1.9 A resolution, crystallization time of 3-6 months. Loops of residues Leu124-Asp139 and Ile367-Thr369 close around the active site. The tryptophan substrate is bound close to the iron in a binding pocket distinct from the BH4 binding pocket. The hydrophobic part of the tryptophan binding pocket is lined by residues Tyr236, Thr266, Pro269, His273, Phe314, Phe319, and Ile367, while the polar interactions of the tryptophan are with Thr266, Ile367, and Ser337 and a salt bridge to Arg258. The overall structure is more compact with two loops closing around the active site, when compared to the structure of human catalytic domain of TPH1 [Windahl 2008]
Cloning in Gallus gallus: high yield expression of the catalytic domain of chicken TPH isoform 1, comprising residues 1-100 and 415-445, fused to ubiquitin in Escherichia coli strain BL21(DE3) [Nielsen 2008]; catalytic domain (DETLA1-100/DELTA415-445) of TPH1, expression in Escherichia coli [Windahl 2008]
Purification in Gallus gallus: recombinant catalytic domain of chicken TPH isoform 1 from Escherichia coli strain BL21(DE3) by anion exchange chromatography and gel filtration to homogeneity, release from the fusion by in vivo cleavage by a co-expressed ubiquitin-specific, carboxy-terminal protease [Nielsen 2008]; catalytic domain (DETLA1-100/DELTA415-445) of TPH1 [Windahl 2008]
Substrates and products in Micropogonias undulatus: L-tryptophan + tetrahydrobiopterin + O2 -> 5-hydroxy-L-tryptophan + 4a-hydroxytetrahydrobiopterin [Rahman 2009]
Cofactors in Micropogonias undulatus: tetrahydrobiopterin [Rahman 2009]
Function in Micropogonias undulatus: physiological function (TPH is a major site of hypoxia-induced down-regulation of serotonergic function in croaker brains) [Rahman 2009]
Expression in Micropogonias undulatus: down-regulated (TPH-1 mRNA levels are significantly decreased in the hypothalami of croaker exposed for 2 weeks to hypoxic conditions compared with those in fish exposed to normoxic conditions. Hypoxia causes a marked decline in hypothalamic TPH protein levels, which is associated with a 65% decrease in hypothalamic TPH enzyme activity and a 60% decrease in 5-hydroxytryptophan levels) [Rahman 2009]; down-regulated (TPH-2 mRNA levels are significantly decreased in the hypothalami of croaker exposed for 2 weeks to hypoxic conditions compared with those in fish exposed to normoxic conditions. Hypoxia causes a marked decline in hypothalamic TPH protein levels, which is associated with a 65% decrease in hypothalamic TPH enzyme activity and a 60% decrease in 5-hydroxytryptophan levels) [Rahman 2009]; up-regulated (TPH-1 mRNA is highly expressed in the total RNA extracted from the preoptic anterior hypothalamus and midbrain tegmentum compared with other brain areas) [Rahman 2009]; up-regulated (TPH-2 mRNA shows high expression in the preoptic anterior hypothalamus, midbrain tegmentum and cerebellum with optic tectum, compared with other brain areas) [Rahman 2009]
Source tissue in Micropogonias undulatus: brain (high expression of TPH-1 throughout the brain but is greatest in the hypothalamic region) [Rahman 2009]; brain (high expression of TPH-2 throughout the brain but it is greatest in the hypothalamic region) [Rahman 2009]; eye (high expression of TPH-1) [Rahman 2009]; eye (high expression of TPH-2) [Rahman 2009]; gill (low levels of TPH-1) [Rahman 2009]; gill (low levels of TPH-2) [Rahman 2009]; heart (low levels of TPH-2) [Rahman 2009]; kidney (low levels of TPH-2) [Rahman 2009]; liver (low levels of TPH-2) [Rahman 2009]; TPH-1 is absent from heart, intestine kidney, muscle, and liver [Rahman 2009]; TPH-2 is absent from intestine and muscle [Rahman 2009]; ovary (low levels of TPH-1) [Rahman 2009]; ovary (low levels of TPH-2) [Rahman 2009]; testis (low levels of TPH-1) [Rahman 2009]; testis (low levels of TPH-2) [Rahman 2009]
Molecular weight in Micropogonias undulatus: 55000 Da (sequence analysis) [Rahman 2009]; 56000 Da (sequence analysis) [Rahman 2009]
Cloning in Micropogonias undulatus: PCR products ligated and cloned into pGEM-T easy vector [Rahman 2009]
Reaction and mechanism in Bos taurus: L-tryptophan + a 5,6,7,8-tetrahydropteridine + O2 = 5-hydroxy-L-tryptophan + a 4a-hydroxy-5,6,7,8-tetrahydropteridine (phenylalanine hydroxylase, EC 1.14.16.1 also catalyzes this reaction) [Nukiwa 1974]
Natural substrates and products in Bos taurus: L-tryptophan + tetrahydropteridine + O2 -> 5-hydroxy-L-tryptophan + dihydropteridine + H2O (enzyme catalyzes the rate-limiting step in biosynthesis of putative neurotransmitter 5-hydroxytryptamine, serotonin) [Kaufman 1987, Ichiyama 1970]
Substrates and products in Bos taurus: L-tryptophan + tetrahydropteridine + O2 -> 5-hydroxy-L-tryptophan + dihydropteridine + H2O [Kaufman 1987, Nukiwa 1974, Ichiyama 1970]; L-phenylalanine + tetrahydropteridine + O2 -> tyrosine + dihydropteridine + H2O (at a comparable rate of L-tryptophan hydroxylation) [Nukiwa 1974]
Metals and ions in Bos taurus: Fe2+ (enzyme from pineal gland, stimulation) [Kaufman 1987]; Fe2+ (some brain enzymes are stimulated others not) [Kaufman 1987]
Inhibitors (-) in Bos taurus: iron chelators [Kaufman 1987]; 6-Fluorotryptophan (1 mM, 90% inhibition of pineal tryptophan hydroxylase) [Nukiwa 1974]
KM in Bos taurus: 0.016 mM for L-tryptophan (enzyme from pineal gland, cofactor tetrahydrobiopterin) [Nukiwa 1974]; 0.032 mM for L-phenylalanine (enzyme from pineal gland, cofactor tetrahydrobiopterin) [Nukiwa 1974]
Specific activity in Bos taurus: 0.235 µmol/min/mg (tryptophan hydroxylase from pineal gland) [Nukiwa 1974]
Localisation in Bos taurus: soluble [Kaufman 1987, Ichiyama 1970]; particle-bound [Ichiyama 1970]
Source tissue in Bos taurus: brain [Kaufman 1987]; intestinal mucosa [Kaufman 1987]; liver [Kaufman 1987]; pineal gland [Kaufman 1987, Nukiwa 1974]; brain (serotonergic neurons) [Ichiyama 1970]
Molecular weight in Bos taurus: 30000 Da (enzyme from pineal gland, gel filtration, sucrose density gradient ultracentrifugation) [Nukiwa 1974]
Storage in Bos taurus: -20°C, 2 months, 40% loss of activity [Ichiyama 1970]
Purification in Bos taurus: enzyme from pineal gland, ammonium sulfate, hydroxylapatite, P-cellulose, DEAE-cellulose, Sephadex G-200 [Nukiwa 1974]
Natural substrates and products in Danio rerio: L-tryptophan + (6R)-L-erythro-5,6,7,8-tetrahydrobiopterin + O2 -> 5-hydroxy-L-tryptophan + 4a-hydroxytetrahydrobiopterin [Zhang 2006]; L-tryptophan + tetrahydrobiopterin + O2 -> 5-hydroxy-L-tryptophan + 4a-hydroxytetrahydrobiopterin [Ren 2013]
Substrates and products in Danio rerio: no activity with L-tyrosine [Ren 2013]
Cofactors in Danio rerio: tetrahydrobiopterin [Ren 2013]
Specific activity in Danio rerio: 0.0144 µmol/min/mg (purified recombinant enzyme, pH and temperature not specified in the publication) [Ren 2013]
Function in Danio rerio: physiological function (the th2 gene product is required for the synthesis of serotonin in vivo and has tryptophan hydroxylase activity in vitro) [Ren 2013]
Source tissue in Danio rerio: brain [Ren 2013]; diencephalon [Ren 2013]; hypothalamus [Ren 2013]; neuron [Ren 2013]
Subunits in Danio rerio: x * 90000, SDS-PAGE [Ren 2013]
Molecular weight in Danio rerio: 90000 Da (x * 90000, SDS-PAGE) [Ren 2013]
Cloning in Danio rerio: expressed in Escherichia coli [Ren 2013]
Purification in Danio rerio: glutathione-Sepharose column chromatography, and gel filtration [Ren 2013]
Substrates and products in Thunnus albacares: L-tryptophan + tetrahydropteridine + O2 -> 5-hydroxy-L-tryptophan + dihydropteridine + H2O [Nagai 1997]
Activators (+) in Thunnus albacares: CaCl2 (1 mM, 7% activation) [Nagai 1997]
Inhibitors (-) in Thunnus albacares: CoCl2 (1 mM, complete inhibition) [Nagai 1997]; D,L-4-chlorophenylalanine [Nagai 1997]; ZnSO4 (1 mM, 80% inhibition) [Nagai 1997]
Ki in Thunnus albacares: 0.021 mM for D,L-4-chlorophenylalanine [Nagai 1997]
KM in Thunnus albacares: 0.023 mM for L-tryptophan [Nagai 1997]
Specific activity in Thunnus albacares: 13.3 µmol/min/mg (liver enzyme) [Nagai 1997]
Source tissue in Thunnus albacares: liver [Nagai 1997]
Subunits in Thunnus albacares: tetramer (4 * 96000, SDS-PAGE) [Nagai 1997]
Molecular weight in Thunnus albacares: 96000 Da (4 * 96000, SDS-PAGE) [Nagai 1997]; 280000 Da (liver enzyme, gel filtration) [Nagai 1997]
pH optimum in Thunnus albacares: 8 [Nagai 1997]
Temperature optimum in Thunnus albacares: 40 °C [Nagai 1997]
pH stability in Thunnus albacares: 5-10 (enzyme retains more than 80% activity after 60 min at 4°C between pH 7.0 and pH 7.6, unstable above pH 10.0 and below pH 5.0) [Nagai 1997]
Thermal stability in Thunnus albacares: 35 °C (stable below) [Nagai 1997]
Purification in Thunnus albacares: acid treatment, ammonium sulfate, Sepharose CL-6B, DEAE-sepharose, butyl-Sepharose, Toyopearl [Nagai 1997]
Substrates and products in Schistosoma mansoni: L-tryptophan + tetrahydrobiopterin + O2 <=> 5-hydroxy-L-tryptophan + 4a-hydroxytetrahydrobiopterin [Hamdan 1999]; L-tryptophan + tetrahydropteridine + O2 -> 5-hydroxy-L-tryptophan + dihydropteridine + H2O [Hamdan 1999]
Inhibitors (-) in Schistosoma mansoni: 5-hydroxytryptophan (0.018 mM, 50% inhibition) [Hamdan 1999]; D,L-4-chlorophenylalanine (0.009 mM, 50% inhibition) [Hamdan 1999]; dopamine (0.022 mM, 50% inhibition) [Hamdan 1999]
KM in Schistosoma mansoni: 0.0067 mM for tetrahydrobiopterin (recombinant His-tagged enzyme) [Hamdan 1999]; 0.022 mM for L-tryptophan (recombinant His-tagged enzyme) [Hamdan 1999]
Specific activity in Schistosoma mansoni: 0.17 µmol/min/mg (recombinant His-tagged enzyme) [Hamdan 1999]
Subunits in Schistosoma mansoni: tetramer (4 * 60000, His-tagged recombinant enzyme, immunoblot) [Hamdan 1999]
Molecular weight in Schistosoma mansoni: 60000 Da (4 * 60000, His-tagged recombinant enzyme, immunoblot) [Hamdan 1999]; 240000 Da (recombinant His-tagged enzyme, gel filtration) [Hamdan 1999]
Thermal stability in Schistosoma mansoni: 37 °C (80 min, no loss of activity, estimated half-life: 21 h) [Hamdan 1999]
Storage in Schistosoma mansoni: recombinant His-tagged enzyme, -80°C, 50 mM HEPES, pH 7.5, 200 mM NaCl, 10% glycerol, 0.05% Tween 20, 1 mM dithiothreitol, 4 days, no loss of activity [Hamdan 1999]; recombinant His-tagged enzyme, 4°C, 50 mM HEPES, pH 7.5, 200 mM NaCl, 10% glycerol, 0.05% Tween 20, 1 mM dithiothreitol, 4 days, no loss of activity [Hamdan 1999]
Cloning in Schistosoma mansoni: His-tagged enzyme, expression in Escherichia coli [Hamdan 1999]
Purification in Schistosoma mansoni: recombinant His-tagged enzyme, Nickel affinity chromatography [Hamdan 1999]
Substrates and products in Ralstonia solanacearum: L-methionine + ? + O2 -> ? (relative high activity with pronase-treated PTMO) [Kurosawa 2009]; L-phenylalanine + tetrahydropteridine + O2 -> L-tyrosine + dihydropteridine + H2O (purified PTMO shows no activity, relative high activity with pronase-treated PTMO) [Kurosawa 2009]; L-tryptophan + tetrahydrobiopterin + O2 -> 5-hydroxy-L-tryptophan + 4a-hydroxytetrahydrobiopterin (relative high activity with pronase-treated PTMO) [Kurosawa 2009]; L-tyrosine + tetrahydropteridine + O2 -> ? (relative high activity with pronase-treated PTMO) [Kurosawa 2009]; pronase-treated PTMO shows less than 5% activity of that of L-phenylalanine for L-lysine, L-histidine and L-threonine [Kurosawa 2009]
Cofactors in Ralstonia solanacearum: tetrahydrobiopterin [Kurosawa 2009]
Activators (+) in Ralstonia solanacearum: pronase is most effective for activation. Trypsin, chymotrypsin, V8 protease and lysylendoprotease also activate PTMO, but the activity obtained using these proteases is only 5% of that with pronase [Kurosawa 2009]
Molecular weight in Ralstonia solanacearum: 162000 Da (gel filtration) [Kurosawa 2009]
pH optimum in Ralstonia solanacearum: 7 [Kurosawa 2009]
pH range in Ralstonia solanacearum: 6.5-7.5 [Kurosawa 2009]
Cloning in Ralstonia solanacearum: pBR322 containing the open reading frame of PTMO, PCR products inserted into the EcoRV site of pBluescript vector, expressed from vector pET 22b(+) in Escherichia coli BL21(DE3) [Kurosawa 2009]
Purification in Ralstonia solanacearum: on Ni column [Kurosawa 2009]
Natural substrates and products in Macaca mulatta: L-tryptophan + tetrahydropteridine + O2 -> 5-hydroxy-L-tryptophan + dihydropteridine + H2O (ovarian steroids stimulate TPH-2 mRNA expression, which can in turn cause an increase in serotonin synthesis) [Sanchez 2005]; L-tryptophan + tetrahydrobiopterin + O2 -> 5-hydroxy-L-tryptophan + 4a-hydroxytetrahydrobiopterin (the enzyme is involved in neuronal serotonin, i.e. 5-hydroxytryptamine, biosynthesis, genetic variance is associated with numerous behavioral traits and psychiatric disorders) [Chen 2008]
Substrates and products in Macaca mulatta: L-tryptophan + tetrahydrobiopterin + O2 -> 5-hydroxy-L-tryptophan + 4a-hydroxytetrahydrobiopterin [Chen 2008]
Source tissue in Macaca mulatta: dorsal raphe nucleus [Sanchez 2005]
Variants in Macaca mulatta: C74A and G223A are naturally occuring, nonsynonymous single nucleotide polymorphisms [Chen 2008]
Subunits in Macaca mulatta: x * 50000, about, recombinant enzyme, SDS-PAGE [Chen 2008]
Molecular weight in Macaca mulatta: 50000 Da (x * 50000, about, recombinant enzyme, SDS-PAGE) [Chen 2008]
Cloning in Macaca mulatta: gene TPH2, cloning of four haplotypes of TPH2 into pcDNA3.1 and stable transfected into rat PC-12 cells, transient expressionin HEK-293 cells, quantitative real-time PCR expression analysis and comparison of mRNA stabilities, overview [Chen 2008]
Natural substrates and products in Cavia porcellus: L-tryptophan + tetrahydropteridine + O2 -> 5-hydroxy-L-tryptophan + dihydropteridine + H2O (enzyme catalyzes the rate-limiting step in biosynthesis of putative neurotransmitter 5-hydroxytryptamine, serotonin) [Ichiyama 1970]
Substrates and products in Cavia porcellus: L-tryptophan + 2-amino-4-hydroxy-6,7-dimethyl-5,6,7,8-tetrahydropteridine + O2 <=> ? [Ichiyama 1970]; L-tryptophan + tetrahydropteridine + O2 -> 5-hydroxy-L-tryptophan + dihydropteridine + H2O [Ichiyama 1970]
KM in Cavia porcellus: 0.002 mM for L-tryptophan (enzyme from crude mitochondrial fraction) [Ichiyama 1970]; 0.006 mM for 2-amino-4-hydroxy-6,7-dimethyl-5,6,7,8-tetrahydropteridine (soluble enzyme from brain) [Ichiyama 1970]; 0.3 mM for L-tryptophan (soluble enzyme from brain) [Ichiyama 1970]
Localisation in Cavia porcellus: particle-bound [Ichiyama 1970]; soluble [Ichiyama 1970]
Source tissue in Cavia porcellus: brain (serotonergic neurons) [Ichiyama 1970]
pH optimum in Cavia porcellus: 8-8.5 (soluble enzyme from brain) [Ichiyama 1970]
Storage in Cavia porcellus: -20°C, 2 months, 40% loss of activity [Ichiyama 1970]
Natural substrates and products in Dugesia japonica: L-tryptophan + tetrahydrobiopterin + O2 -> 5-hydroxy-L-tryptophan + 4a-hydroxytetrahydrobiopterin (the enzyme is required for serotonin, i.e. 5-hydroxytryptamine, biosynthesis) [Nishimura 2007]
Substrates and products in Dugesia japonica: L-tryptophan + tetrahydrobiopterin + O2 -> 5-hydroxy-L-tryptophan + 4a-hydroxytetrahydrobiopterin [Nishimura 2007]
Source tissue in Dugesia japonica: expression pattern of TPH in whole animals, in situ hybridization, overview [Nishimura 2007]; nervous system (main expression of gene TPH at commissure axonal connections in the ventral nerve cords) [Nishimura 2007]; neuron (serotonergic) [Nishimura 2007]
Variants in Dugesia japonica: TPH knockout, by RNAi, animals shows reduced serotonin levels compared to wild-type animals [Nishimura 2007]
Subunits in Dugesia japonica: tetramer (a conserved leucine zipper in the C-terminal domain is required for the tetramerization of TPH, overview) [Nishimura 2007]
Cloning in Dugesia japonica: gene TPH, DNA and amino acid sequence determination and analysis [Nishimura 2007]
Application in Dugesia japonica: analysis (a Dugesia japonica TPH antibody is a useful marker for serotonergic neurons in planarians) [Nishimura 2007]
Substrates and products in synthetic construct: L-tryptophan + tetrahydrobiopterin + O2 -> 5-hydroxy-L-tryptophan + 4a-hydroxytetrahydrobiopterin [Hofto 2008]
Cofactors in synthetic construct: tetrahydrobiopterin [Hofto 2008]
Variants in synthetic construct: F241A (drop in interaction energy of 58%) [Hofto 2008]; F241G (loses 76% of the interaction energy) [Hofto 2008]; F241I (drop in interaction energy of 4%, reduction in interaction for the isoleucine mutation may cause a reduction in the production of 5-hydroxy-L-tryptophan, and in turn, a reduction in serotonin. This may lead to onset of symptoms, such as anxiety, depression, and OCD) [Hofto 2008]; F241L (retains the interaction energy necessary to keep protein function) [Hofto 2008]; F241Q (retains the interaction energy necessary to keep protein function) [Hofto 2008]; F241Y (retains the interaction energy necessary to keep protein function) [Hofto 2008]
Crystal structure in synthetic construct: residue Phe241 forms a displaced sandwich-type pi-complex with tetrahydrobiopterin, this complex has a counterpoise-corrected second order Moller Plesset Theory interaction energy of about 24.68 kcal/mol [Hofto 2008]
Natural substrates and products in Canis lupus familiaris: L-tryptophan + tetrahydropteridine + O2 -> 5-hydroxy-L-tryptophan + dihydropteridine + H2O (enzyme catalyzes the rate-limiting step in biosynthesis of putative neurotransmitter 5-hydroxytryptamine, serotonin) [Kaufman 1987]
Substrates and products in Canis lupus familiaris: L-tryptophan + tetrahydropteridine + O2 -> 5-hydroxy-L-tryptophan + dihydropteridine + H2O [Kaufman 1987]
Metals and ions in Canis lupus familiaris: Fe2+ (enzyme from pineal gland, stimulation) [Kaufman 1987]; Fe2+ (some brain enzymes are stimulated others not) [Kaufman 1987]
Inhibitors (-) in Canis lupus familiaris: iron chelators [Kaufman 1987]
Localisation in Canis lupus familiaris: soluble [Kaufman 1987]
Source tissue in Canis lupus familiaris: brain (activity in hypothalamus and midbrain-medulla regions, no activity in cerebellum or cortex) [Kaufman 1987]; intestinal mucosa [Kaufman 1987]; liver [Kaufman 1987]; pineal gland [Kaufman 1987]
Natural substrates and products in Drosophila melanogaster: L-tryptophan + (6R)-L-erythro-5,6,7,8-tetrahydrobiopterin + O2 -> 5-hydroxy-L-tryptophan + 4a-hydroxytetrahydrobiopterin [Zhang 2006]; L-tryptophan + tetrahydrobiopterin + O2 -> 5-hydroxy-L-tryptophan + 4a-hydroxytetrahydrobiopterin [Bao 2008]
Source tissue in Drosophila melanogaster: brain (immunohistochemic analysis for TPH-like reactivity, neuronal distribution, overview) [Bao 2008]; head [Bao 2008]; enzyme distribution between optic lobe and protocerebrum, dorsal protocerebrum, deutocerebrum, and subesophageal ganglion, overview [Bao 2008]; neuron [Bao 2008]
Natural substrates and products in Antheraea pernyi / Blattella germanica / Camponotus japonicus / Childrena zenobia / Harmonia axyridis: L-tryptophan + tetrahydrobiopterin + O2 -> 5-hydroxy-L-tryptophan + 4a-hydroxytetrahydrobiopterin [Bao 2008]
Source tissue in Antheraea pernyi / Blattella germanica / Camponotus japonicus / Childrena zenobia / Harmonia axyridis: brain (immunohistochemic analysis for TPH-like reactivity, neuronal distribution, overview) [Bao 2008]; head [Bao 2008]; enzyme distribution between optic lobe and protocerebrum, dorsal protocerebrum, deutocerebrum, and subesophageal ganglion, overview [Bao 2008]; neuron [Bao 2008]
Natural substrates and products in Ciona intestinalis: L-tryptophan + tetrahydrobiopterin + O2 -> 5-hydroxy-L-tryptophan + 4a-hydroxytetrahydrobiopterin (rate-limiting enzyme in serotonin synthesis) [Pennati 2007]
Substrates and products in Ciona intestinalis: L-tryptophan + tetrahydrobiopterin + O2 -> 5-hydroxy-L-tryptophan + 4a-hydroxytetrahydrobiopterin [Pennati 2007]
Source tissue in Ciona intestinalis: larva (TPH expression pattern during development, TPH expression was found from tailbud stage in the precursor cells of the visceral ganglion and in the tail) [Pennati 2007]; neuron (TPHexpressing neurons form two clusters in the anterior central nervous system at the level of the visceral ganglion) [Pennati 2007]
Cloning in Ciona intestinalis: gene tph, DNA and amino acid sequence deterination and analysis, expression analysis, phylogenetic analysis [Pennati 2007]
Natural substrates and products in Pan troglodytes: L-tryptophan + tetrahydrobiopterin + O2 -> 5-hydroxy-L-tryptophan + 4a-hydroxytetrahydrobiopterin (TPH2 is a rate-limiting enzyme of neuronal serotonin biosynthesis) [Hong 2007]
Substrates and products in Pan troglodytes: L-tryptophan + tetrahydrobiopterin + O2 -> 5-hydroxy-L-tryptophan + 4a-hydroxytetrahydrobiopterin [Hong 2007]
Variants in Pan troglodytes: Q486R (determination of a naturally occuring single nucleotide polymorphism at the exon 11 coding region that resulted in amino acid substitutions in the C-terminal domain, determination of allele frequency, the mutation is a gain -of-function mutation leading to 20% increased activity, comparison to rat and human TPH2s, overview) [Hong 2007]
Cloning in Pan troglodytes: TPH2, DNA and amino acid sequence determination and analysis, genotyping, expression of mutant Q468R in HeLa cells, overview [Hong 2007]

Enzyme: EC 1.14.16.4: tryptophan 5-monooxygenase.
Names used in Oryctolagus cuniculus: tryptophan hydroxylase [Pavon 2010]
Protein in Gallus gallus: studied in [Zhang 2006]; TPH1 (P70080) (isozyme TPH1) [Nielsen 2008]; TPH1 (P70080) [Windahl 2008]
Names used in Gallus gallus: TPH2 [Zhang 2006]; tryptophan hydroxylase 2 [Zhang 2006]; TPH1 [Nielsen 2008, Windahl 2008]; tryptophan hydroxylase 1 [Nielsen 2008]; tryptophan hydroxylase [Windahl 2008]
Protein in Micropogonias undulatus: TPH-1 (B3VBU9), TPH-2 (B3VBV0) [Rahman 2009]
Names used in Micropogonias undulatus: TPH-1 [Rahman 2009]; TPH-2 [Rahman 2009]; tryptophan hydroxylase [Rahman 2009]
Protein in Bos taurus: studied in [Kaufman 1987, Nukiwa 1974, Ichiyama 1970]
Protein in Danio rerio: studied in [Zhang 2006, Ren 2013]
Names used in Danio rerio: TPH2 [Zhang 2006]; tryptophan hydroxylase 2 [Zhang 2006]; TH2 [Ren 2013]; TPH [Ren 2013]; tryptophan hydroxylase [Ren 2013]
Protein in Thunnus albacares: sp. scombroidei, yellofin tuna [Nagai 1997]
Protein in Schistosoma mansoni: TPH (O96370) [Hamdan 1999]
Protein in Ralstonia solanacearum: studied in [Kurosawa 2009]
Names used in Ralstonia solanacearum: PTMO [Kurosawa 2009]; putative tryptophan monooxygenase [Kurosawa 2009]
Protein in Macaca mulatta: studied in [Sanchez 2005]; TPH2 (Q2HZ26) [Chen 2008]
Names used in Macaca mulatta: TPH-2 [Sanchez 2005]; TPH2 [Chen 2008]; tryptophan hydroxylase-2 [Chen 2008]
Protein in Cavia porcellus: studied in [Ichiyama 1970]
Protein in Dugesia japonica: DjTPH (A7VKD9) (a planarian, gene TPH) [Nishimura 2007]
Names used in Dugesia japonica: TPH [Nishimura 2007]; tryptophan hydroxylase [Nishimura 2007]
Protein in synthetic construct: studied in [Hofto 2008]
Names used in synthetic construct: TRpOH [Hofto 2008]; tryptophan hydroxylase [Hofto 2008]
Protein in Canis lupus familiaris: studied in [Kaufman 1987]
Protein in Drosophila melanogaster: studied in [Zhang 2006, Bao 2008]
Names used in Drosophila melanogaster: TPH2 [Zhang 2006]; tryptophan hydroxylase 2 [Zhang 2006]; TPH [Bao 2008]; tryptophan hydroxylase [Bao 2008]
Protein in Antheraea pernyi / Blattella germanica / Camponotus japonicus / Childrena zenobia / Harmonia axyridis: studied in [Bao 2008]
Names used in Antheraea pernyi / Blattella germanica / Camponotus japonicus / Childrena zenobia / Harmonia axyridis: TPH [Bao 2008]; tryptophan hydroxylase [Bao 2008]
Protein in Ciona intestinalis: A1Y9J6 [Pennati 2007]
Names used in Ciona intestinalis: TPH [Pennati 2007]; tryptophan hydroxylase [Pennati 2007]
Protein in Pan troglodytes: studied in [Hong 2007]
Names used in Pan troglodytes: TPH2 [Hong 2007]; tryptophan hydroxylase 2 [Hong 2007]

References:
[Kaufman 1987] Kaufman, S. Aromatic amino acid hydroxylases (1987), The Enzymes, 3rd Ed. (Boyer, P. D. , ed. ), 18, 217-282.
[Nakata 1981] Nakata, H.; Fujisawa, H. Simple and rapid purification of tryptophan 5-monooxygenase from rabbit brain by affinity chromatography (1981), J. Biochem., 90, 567-569.
[Nukiwa 1974] Nukiwa, T.; Tohyama, C.; Okita, C.; Kataoka, T.; Ichiyama, A. Purification and some properties of bovine pineal tryptophan 5-monooxygenase (1974), Biochem. Biophys. Res. Commun., 60, 1029-1035.
[Friedman 1972] Friedman, P.A.; Kappelman, A.H.; Kaufman, S. Partial purification and characterization of tryptophan hydroxylase from rabbit hindbrain (1972), J. Biol. Chem., 247, 4165-4173.
[Ichiyama 1970] Ichiyama, A.; Nakamura, S.; Nishizuka, Y.; Hayaishi, O. Enzymic studies on the biosynthesis of serotonin in mammalian brain (1970), J. Biol. Chem., 245, 1699-1709.
[Tong 1975] Tong, J.H.; Kaufman, S. Tryptophan hydroxylase. Purification and some properties of the enzyme from rabbit hindbrain (1975), J. Biol. Chem., 250, 4152-4158.
[Nagai 1997] Nagai, T.; Hamada, M.; Kai, N.; Tanoue, Y.; Nagayama, F. Characterization of yellowfin tuna (Thunnus albacares, Scombroidei) tryptophan hydroxylase (1997), Comp. Biochem. Physiol. B, 116, 161-165.
[Moran 1998] Moran, G.R.; Daubner, S.C.; Fitzpatrick, P.F. Expression and characterization of the catalytic core of tryptophan hydroxylase (1998), J. Biol. Chem., 273, 12259-12266.
[Hamdan 1999] Hamdan, F.F.; Ribeiro, P. Characterization of a stable form of tryptophan hydroxylase from the human parasite Schistosoma mansoni (1999), J. Biol. Chem., 274, 21746-21754.
[Moran 1999] Moran, G.R.; Phillips, R.S.; Fitzpatrick, P.F. Influence of steric bulk and electrostatics on the hHydroxylation regiospecificity of tryptophan hydroxylase: characterization of methyltryptophans and azatryptophans as substrates (1999), Biochemistry, 38, 16283-16289.
[Sanchez 2005] Sanchez, R.L.; Reddy, A.P.; Centeno, M.L.; Henderson, J.A.; Bethea, C.L. A second tryptophan hydroxylase isoform, TPH-2 mRNA, is increased by ovarian steroids in the raphe region of macaques (2005), Brain Res. Mol. Brain Res., 135, 194-203.
[Zhang 2006] Zhang, X.; Beaulieu, J.M.; Gainetdinov, R.R.; Caron, M.G. Functional polymorphisms of the brain serotonin synthesizing enzyme tryptophan hydroxylase-2 (2006), Cell. Mol. Life Sci., 63, 6-11.
[Hong 2007] Hong, K.W.; Sugawara, Y.; Hasegawa, H.; Hayasaka, I.; Hashimoto, R.; Ito, S.; Inoue-Murayama, M. A new gain-of-function allele in chimpanzee tryptophan hydroxylase 2 and the comparison of its enzyme activity with that in humans and rats (2007), Neurosci. Lett., 412, 195-200.
[Bao 2008] Bao, X.; Tian, X.; Zhao, Z.; Qu, Y.; Wang, B.; Zhang, J.; Liu, T.; Yang, L.; Lv, J.; Song, C. Immunohistochemical evidence for the presence of tryptophan hydroxylase in the brains of insects as revealed by sheep anti-tryptophan hydroxylase polyclonal antibody (2008), Cell Tissue Res., 332, 555-563.
[Pennati 2007] Pennati, R.; Candiani, S.; Biggiogero, M.; Zega, G.; Groppelli, S.; Oliveri, D.; Parodi, M.; De Bernardi, F.; Pestarino, M. Developmental expression of tryptophan hydroxylase gene in Ciona intestinalis (2007), Dev. Genes Evol., 217, 307-313.
[Nishimura 2007] Nishimura, K.; Kitamura, Y.; Inoue, T.; Umesono, Y.; Yoshimoto, K.; Takeuchi, K.; Taniguchi, T.; Agata, K. Identification and distribution of tryptophan hydroxylase (TPH)-positive neurons in the planarian Dugesia japonica (2007), Neurosci. Res., 59, 101-106.
[Chen 2008] Chen, G.L.; Miller, G.M. Rhesus monkey tryptophan hydroxylase-2 coding region haplotypes affect mRNA stability (2008), Neuroscience, 155, 485-491.
[Nielsen 2008] Nielsen, M.S.; Petersen, C.R.; Munch, A.; Vendelboe, T.V.; Boesen, J.; Harris, P.; Christensen, H.E. A simple two step procedure for purification of the catalytic domain of chicken tryptophan hydroxylase 1 in a form suitable for crystallization (2008), Protein Expr. Purif., 57, 116-126.
[Hofto 2008] Hofto, L.R.; Lee, C.E.; Cafiero, M. The importance of aromatic-type interactions in serotonin synthesis: Protein-ligand interactionsin tryptophan hydroxylase and aromatic amino acid decarboxylase (2008), J. Comput. Chem., 30, 1111-1115.
[Windahl 2008] Windahl, M.S.; Petersen, C.R.; Christensen, H.E.; Harris, P. Crystal structure of tryptophan hydroxylase with bound amino acid substrate (2008), Biochemistry, 47, 12087-12094.
[Kurosawa 2009] Kurosawa, N.; Hirata, T.; Suzuki, H. Characterization of putative tryptophan monooxygenase from Ralstonia solanacearum (2009), J. Biochem., 146, 23-32.
[Rahman 2009] Rahman, M.S.; Thomas, P. Molecular cloning, characterization and expression of two tryptophan hydroxylase (TPH-1 and TPH-2) genes in the hypothalamus of Atlantic croaker: down-regulation after chronic exposure to hypoxia (2009), Neuroscience, 158, 751-765.
[Pavon 2010] Pavon, J.A.; Eser, B.; Huynh, M.T.; Fitzpatrick, P.F. Single turnover kinetics of tryptophan hydroxylase: evidence for a new intermediate in the reaction of the aromatic amino acid hydroxylases (2010), Biochemistry, 49, 7563-7571.
[Ren 2013] Ren, G.; Li, S.; Zhong, H.; Lin, S. Zebrafish tyrosine hydroxylase 2 gene encodes tryptophan hydroxylase (2013), J. Biol. Chem., 288, 22451-22459.